2,2'-Dipyridyl
Bos taurus, Comparative Toxicogenomics Database, MeSH D015082

Interactions in context:
- 2,2'-Dipyridyl inhibits the reaction [RPE65 protein affects the metabolism of Vitamin A] (PMID 16319067)
